Candidate Homo sapiens genes, from OCR of the figure and alias matching: ARC, FAS, FADD, BAX, BID, BAD
Candidate Mus musculus genes, from OCR of the figure and alias matching: Arc, Fas, Fadd, Bax, Bid, Bad

Caption: Multifunctionality of ARC in regulating apoptosis signalling. The multifunctionality of ARC in regulating apoptosis signalling was visualized using a simplified pathway diagram. The diagram displays the core components and reactions of apoptosis signalling pathways that are affected by ARC.
Paper: Apoptosis repressor with caspase recruitment domain, a multifunctional modulator of cell death. Agnieszka H Ludwig-Galezowska, et al. J Cell Mol Med. 2011 May;15(5):1044-1053. PMC3822617, F3
Pathway figure: Multifunctionality of ARC in regulating apoptosis signalling
